43 reactions in ModelSEED biochemistry, ordered through shared intermediates.

1. rxn01489 | Geranylgeranyl-diphosphate:geranylgeranyl-diphosphate geranylgeranyltransferase | 2 Geranylgeranyl diphosphate => PPi + Prephytoene diphosphate | EC 2.5.1.32, 2.5.1.99
2. rxn02945 | prephytoene diphosphate:geranylgeranyl-diphosphate geranylgeranyltransferase | Prephytoene diphosphate <=> PPi + 15-cis-Phytoene | EC 2.5.1.32
3. rxn16498 | 9,15,9'-tricis-zeta-carotene cis-trans-isomerase | 9,15,9'-tricis-zeta-Carotene <=> 9,9'-Di-cis-zeta-carotene | EC 5.2.1.12; dG'0 0.0 +/- 0.0 kcal/mol (eQuilibrator)
4. rxn21668 | zeta-carotene desaturase | 9,9'-Di-cis-zeta-carotene + ETR-Quinones <=> 7,9,9'-tricis-Neurosporene + ETR-Quinols
5. rxn21697 | zeta-carotene desaturase | 7,9,9'-tricis-Neurosporene + ETR-Quinones <=> 7,9,7',9'-Tetra-cis-lycopene + ETR-Quinols
6. rxn07343 | 7,9,7',9'-tetracis-lycopene cis-trans-isomerase | 7,9,7',9'-Tetra-cis-lycopene <=> Lycopene | EC 5.2.1.-, 5.2.1.13; dG'0 0.0 +/- 0.0 kcal/mol (eQuilibrator)
7. rxn03646 | carotenoid beta-end group lyase (decyclizing) | Lycopene => gamma-Carotene | EC 5.5.1.19
8. rxn11574 | carotenoid beta-end group lyase (decyclizing) | gamma-Carotene => beta-Carotene | EC 5.5.1.19
9. rxn07389 | beta-carotene,NADH:oxygen 3-oxidoreductase | beta-Carotene => beta-Cryptoxanthin | EC 1.14.13.-, 1.14.13.129
10. rxn07390 | beta-cryptoxanthin,NADH:oxygen 3'-oxidoreductase | beta-Cryptoxanthin => Zeaxanthin | EC 1.14.13.-, 1.14.13.129
11. rxn04755 | zeaxanthin,NADH:oxygen oxidoreductase | NADH + O2 + H+ + Zeaxanthin => H2O + NAD + Antheraxanthin | EC 1.14.13.90
12. rxn04756 | zeaxanthin,NADH:oxygen oxidoreductase | NADH + O2 + H+ + Antheraxanthin => H2O + NAD + Violaxanthin | EC 1.14.13.90
13. rxn04962 | violaxanthin:ascorbate oxidoreductase | L-Ascorbate + H+ + Violaxanthin <=> H2O + Dehydroascorbate + Antheraxanthin | EC 1.10.99.3
14. rxn04963 | antheraxanthin:ascorbate oxidoreductase | L-Ascorbate + H+ + Antheraxanthin <=> H2O + Dehydroascorbate + Zeaxanthin | EC 1.10.99.3
15. rxn04978 | zeaxanthin,NADPH:oxygen oxidoreductase | NADPH + O2 + H+ + Zeaxanthin => H2O + NADP + Antheraxanthin | EC 1.14.13.90
16. rxn04979 | zeaxanthin,NAD(P)H:oxygen oxidoreductase | NADPH + O2 + H+ + Antheraxanthin => H2O + NADP + Violaxanthin | EC 1.14.13.90
17. rxn26507 | NSY | Violaxanthin <=> trans-neoxanthin | EC 5.3.99.9
18. rxn24593 | neoxanthin isomerase | trans-neoxanthin <=> 9'-cis-Neoxanthin | EC 5.2.1.-
19. rxn22683 | phytoene desaturase (ambiguous) | Plastoquinol-9 + 9,15,9'-tricis-zeta-Carotene => Plastoquinone A + 15,9'-dicis-Phytofluene
20. rxn22681 | phytoene desaturase (ambiguous) | Plastoquinol-9 + 15,9'-dicis-Phytofluene => 15-cis-Phytoene + Plastoquinone A
21. rxn04771 | carotenoid beta-end group lyase (decyclizing) | delta-Carotene => alpha-Carotene | EC 5.5.1.-, 5.5.1.19
22. rxn24123 | RXN-5961.c | NADPH + O2 + H+ + alpha-Carotene => H2O + NADP + Zeinoxanthin | EC 1.14.13.129, 1.14.99.-
23. rxn24124 | zeinoxanthin epsilon-monooxygenase | NADPH + O2 + H+ + Zeinoxanthin => H2O + NADP + Lutein | EC 1.14.99.45
24. rxn04772 | carotenoid psi-end group lyase (decyclizing) | Lycopene => delta-Carotene | EC 5.5.1.18
25. rxn24540 | zeaxanthin,NAD(P)H:oxygen oxidoreductase | O2 + H+ + Zeaxanthin + NADH-P-OR-NOP <=> H2O + Antheraxanthin + NAD-P-OR-NOP | EC 1.14.13.90
26. rxn24544 | antheraxanthin epoxidase | O2 + H+ + Antheraxanthin + NADH-P-OR-NOP <=> H2O + Violaxanthin + NAD-P-OR-NOP | EC 1.14.13.90
27. rxn37053 | zeta-carotene desaturase | Phytonadiol + 7,9,9'-tricis-Neurosporene => Vitamin K1 + 9,9'-Di-cis-zeta-carotene
28. rxn37054 | zeta-carotene desaturase | 9,9'-Di-cis-zeta-carotene + 2-Demethylmenaquinone 8 <=> 2-Demethylmenaquinol 8 + 7,9,9'-tricis-Neurosporene
29. rxn37059 | zeta-carotene desaturase | 2-Demethylmenaquinone 8 + 7,9,9'-tricis-Neurosporene <=> 7,9,7',9'-Tetra-cis-lycopene + 2-Demethylmenaquinol 8
30. rxn37058 | zeta-carotene desaturase | Phytonadiol + 7,9,7',9'-Tetra-cis-lycopene => Vitamin K1 + 7,9,9'-tricis-Neurosporene
31. rxn37060 | zeta-carotene desaturase | Ubiquinone-8 + 7,9,9'-tricis-Neurosporene => 7,9,7',9'-Tetra-cis-lycopene + Ubiquinol-8
32. rxn37055 | zeta-carotene desaturase | 9,9'-Di-cis-zeta-carotene + Ubiquinone-8 => Ubiquinol-8 + 7,9,9'-tricis-Neurosporene
33. rxn37061 | zeta-carotene desaturase | Ubiquinone-9 + 7,9,9'-tricis-Neurosporene => 7,9,7',9'-Tetra-cis-lycopene + ubiquinol(9)
34. rxn37056 | zeta-carotene desaturase | Ubiquinone-9 + 9,9'-Di-cis-zeta-carotene => 7,9,9'-tricis-Neurosporene + ubiquinol(9)
35. rxn37062 | zeta-carotene desaturase | Ubidecarenone + 7,9,9'-tricis-Neurosporene => 7,9,7',9'-Tetra-cis-lycopene + ubiquinol(10)
36. rxn37057 | zeta-carotene desaturase | Ubidecarenone + 9,9'-Di-cis-zeta-carotene => 7,9,9'-tricis-Neurosporene + ubiquinol(10)
37. rxn40893 | violaxanthin:ascorbate oxidoreductase | H2O + Zeaxanthin => L-Ascorbate + H+ + Antheraxanthin
38. rxn45533 | zeaxanthin,NAD(P)H:oxygen oxidoreductase | O2 + 2 H+ + Antheraxanthin + 2 Reduced-ferredoxins <=> H2O + Violaxanthin + 2 Oxidized-ferredoxins
39. rxn41219 | CrtZ | O2 + 2 H+ + beta-Carotene + 2 Reduced-ferredoxins <=> H2O + beta-Cryptoxanthin + 2 Oxidized-ferredoxins
40. rxn48405 | CrtZ | O2 + 2 H+ + beta-Cryptoxanthin + 2 Reduced-ferredoxins <=> H2O + Zeaxanthin + 2 Oxidized-ferredoxins
41. rxn43280 | zeaxanthin,NAD(P)H:oxygen oxidoreductase | O2 + 2 H+ + Zeaxanthin + 2 Reduced-ferredoxins <=> H2O + Antheraxanthin + 2 Oxidized-ferredoxins
42. rxn47736 | violaxanthin:ascorbate oxidoreductase | H2O + Antheraxanthin => L-Ascorbate + H+ + Violaxanthin
43. rxn42299 | unnamed reaction | O2 + Zeinoxanthin + Reduced flavin <=> H2O + H+ + Lutein + Flavin

Name of this MetaCyc pathway: superpathway of carotenoid biosynthesis in plants
Classes: C40 Carotenoid Biosynthesis; Tetraterpenoid Biosynthesis; Carotenoid Biosynthesis; Terpenoid Biosynthesis; Secondary Metabolite Biosynthesis
Contains: β-carotene biosynthesis; δ-carotene biosynthesis; lutein biosynthesis; neoxanthin biosynthesis; trans-lycopene biosynthesis II (oxygenic phototrophs and green sulfur bacteria); violaxanthin, antheraxanthin and zeaxanthin interconversion; zeaxanthin biosynthesis